Protein: TTK (TTK protein kinase)
Species: Homo sapiens
Database: PhosphoSitePlus regulatory sites
Protein type: Cancer Testis Antigen (CTA); EC 2.7.12.1; KINASE; Kinase, protein; Protein kinase, Other; Protein kinase, dual-specificity (non-receptor)
UniProt: P33981

Modified sites with a known effect (43):
- S7 phosphorylation: _MESEDLsGRELTID | function: intracellular localization | process: cell cycle regulation | note: autophosphorylation of this site is required for release TTK from kinetochore;  causes decreased kinetochore localization of BubR1 and Mad2. | PMID 25265012; 36395767
- T12 phosphorylation: DLSGRELtIDSIMNK | function: intracellular localization; enzymatic activity, induced | process: cell cycle regulation | note: autophosphorylation of this site is required for release TTK from kinetochore;  causes decreased kinetochore localization of BubR1 and Mad2. | PMID 18923149; 25265012; 26119734; 36395767
- S15 phosphorylation: GRELTIDsIMNKVRD | function: intracellular localization | PMID 18923149; 36395767
- T33 phosphorylation: KFKNEDLtDELSLNK | function: enzymatic activity, inhibited; intracellular localization; enzymatic activity, induced | process: cell cycle regulation | note: autophosphorylation of this site is required for release TTK from kinetochore;  causes decreased kinetochore localization of BubR1 and Mad2. | PMID 25265012; 26119734; 29502948; 36395767
- S37 phosphorylation: EDLTDELsLNKISAD | function: intracellular localization; enzymatic activity, induced | process: cell cycle regulation | note: autophosphorylation of this site is required for release TTK from kinetochore;  causes decreased kinetochore localization of BubR1 and Mad2. | PMID 25265012; 26119734; 36395767
- T45 phosphorylation: LNKISADtTDNSGTV | function: intracellular localization | PMID 36395767
- T46 phosphorylation: NKISADTtDNSGTVN | function: intracellular localization; enzymatic activity, induced | PMID 26119734; 36395767
- S49 phosphorylation: SADTTDNsGTVNQIM | function: intracellular localization | PMID 36395767
- K71 sumoylation: DWLSLLLkLEKNSVP | function: molecular association, regulation | process: cell cycle regulation | protein binding: BUB1B (disrupted) | PMID 26675261
- S80 phosphorylation: EKNSVPLsDALLNKL | function: intracellular localization | PMID 21778823
- K86 ubiquitylation: LSDALLNkLIGRYSQ | function: protein degradation | process: cell cycle regulation | PMID 34586601
- S108 phosphorylation: DKYGQNEsFARIQVR | function: intracellular localization; enzymatic activity, induced | note: regulates spindle assembly checkpoint and recruitment of SAC proteins | PMID 26119734
- T210 phosphorylation: LSASTVLtAQESFSG | function: intracellular localization; enzymatic activity, induced | note: regulates spindle assembly checkpoint and recruitment of SAC proteins | PMID 26119734
- S214 phosphorylation: TVLTAQEsFSGSLGH | function: intracellular localization; enzymatic activity, induced | note: regulates spindle assembly checkpoint and recruitment of SAC proteins | PMID 26119734
- S281 phosphorylation: VPVNLLNsPDCDVKT | function: protein stabilization; ubiquitination; intracellular localization | process: cell cycle regulation; carcinogenesis, induced; cytoskeletal reorganization; signaling pathway regulation | protein binding: CDC27 (disrupted) | note: accumulation at centrosomes, aneuploidy, correlated with p-ERK, in human metastatic melanoma; MAD1 checkpoint signaling; centrosome reduplication | PMID 22430208; 30674582
- K287 sumoylation: NSPDCDVkTDDSVVP | function: molecular association, regulation | process: cell cycle regulation | protein binding: BUB1B (disrupted) | PMID 26675261
- T288 phosphorylation: SPDCDVKtDDSVVPC | function: protein stabilization; intracellular localization; phosphorylation | process: cell cycle regulation | protein binding: HEC1 (induced) | PMID 19151762; 24764296; 24798733
- S291 phosphorylation: CDVKTDDsVVPCFMK | function: intracellular localization; enzymatic activity, induced | note: regulates spindle assembly checkpoint and recruitment of SAC proteins | PMID 26119734
- S321 phosphorylation: SKPSGNDsCELRNLK | function: intracellular localization; enzymatic activity, induced | process: cell cycle regulation | note: regulates spindle assembly checkpoint and recruitment of SAC proteins; autophosphorylation of this site is required for release TTK from kinetochore;  causes decreased kinetochore localization of BubR1 and Mad2. | PMID 25265012; 26119734
- S333 phosphorylation: NLKSVQNsHFKEPLV | function: intracellular localization; enzymatic activity, induced | note: regulates spindle assembly checkpoint and recruitment of SAC proteins | PMID 26119734
- S345 phosphorylation: PLVSDEKsSELIITD | function: intracellular localization; enzymatic activity, induced | note: regulates spindle assembly checkpoint and recruitment of SAC proteins | PMID 26119734
- T360 phosphorylation: SITLKNKtESSLLAK | function: intracellular localization | process: cell cycle regulation | note: autophosphorylation of this site is required for release TTK from kinetochore;  causes decreased kinetochore localization of BubR1 and Mad2. | PMID 25265012
- S362 phosphorylation: TLKNKTEsSLLAKLE | function: intracellular localization; enzymatic activity, induced | note: regulates spindle assembly checkpoint and recruitment of SAC proteins | PMID 26119734
- S363 phosphorylation: LKNKTESsLLAKLEE | function: intracellular localization; enzymatic activity, induced | process: cell cycle regulation | note: regulates spindle assembly checkpoint and recruitment of SAC proteins; autophosphorylation of this site is required for release TTK from kinetochore;  causes decreased kinetochore localization of BubR1 and Mad2. | PMID 25265012; 26119734
- K367 sumoylation: TESSLLAkLEETKEY | function: molecular association, regulation | process: cell cycle regulation | protein binding: BUB1B (disrupted) | PMID 26675261
- T371 phosphorylation: LLAKLEEtKEYQEPE | function: intracellular localization; enzymatic activity, induced | process: cell cycle regulation | note: regulates spindle assembly checkpoint and recruitment of SAC proteins; autophosphorylation of this site is required for release TTK from kinetochore;  causes decreased kinetochore localization of BubR1 and Mad2. | PMID 25265012; 26119734
- S436 phosphorylation: VFSVSKQsPPISTSK | process: cytoskeletal reorganization | note: centrosome reduplication | PMID 22430208
- T453 phosphorylation: DPKSICKtPSSNTLD | function: protein stabilization; molecular association, regulation | protein binding: CDKN3 (induced) | note: recruiting Cdkn3 to centrosomes, interaction is required for maintaining the proper number of centrosomes | PMID 26586430
- T458 phosphorylation: CKTPSSNtLDDYMSC | function: intracellular localization; enzymatic activity, induced | note: regulates spindle assembly checkpoint and recruitment of SAC proteins | PMID 26119734
- T468 phosphorylation: DYMSCFRtPVVKNDF | function: activity, induced; molecular association, regulation; protein stabilization | process: cell cycle regulation | protein binding: CDKN3 (induced) | note: regulates centrosomes duplication and a cell cycle; regulates TTK stability and as a result its accumulation at centrosomes; recruiting Cdkn3 to centrosomes, interaction is required for maintaining the proper number of centrosomes | PMID 17804818; 26586430
- K472 sumoylation: CFRTPVVkNDFPPAC | function: molecular association, regulation | process: cell cycle regulation | protein binding: BUB1B (disrupted) | PMID 26675261
- T564 phosphorylation: LEEADNQtLDSYRNE | domain Pkinase | function: intracellular localization; enzymatic activity, induced | note: regulates spindle assembly checkpoint and recruitment of SAC proteins | PMID 26119734
- S582 phosphorylation: LNKLQQHsDKIIRLY | domain Pkinase | function: enzymatic activity, induced | note: in vitro | PMID 18680479
- T594 phosphorylation: RLYDYEItDQYIYMV | domain Pkinase | function: intracellular localization; enzymatic activity, induced | note: regulates spindle assembly checkpoint and recruitment of SAC proteins | PMID 26119734
- T675 phosphorylation: ANQMQPDtTSVVKDS | domain Pkinase | function: activity, induced; enzymatic activity, inhibited | process: cell cycle regulation; chromatin organization, altered | note: microtubule?kinetochore attachment; in vitro | PMID 18680479; 31511308
- T676 phosphorylation: NQMQPDTtSVVKDSQ | domain Pkinase | function: activity, induced; molecular association, regulation; intracellular localization; enzymatic activity, induced | process: cell cycle regulation; carcinogenesis, inhibited; chromatin organization, altered; cytoskeletal reorganization | protein binding: TTK (effect not reported) | PMID 17728254; 18083840; 18545697; 18680479; 26119734; 31511308; 34775484
- T686 phosphorylation: VKDSQVGtVNYMPPE | domain Pkinase | function: enzymatic activity, induced | process: cell cycle regulation | PMID 17728254; 18545697; 18680479; 19120698
- S742 phosphorylation: QQIINQIsKLHAIID | domain Pkinase | function: enzymatic activity, induced | note: in vitro | PMID 18680479
- T806 phosphorylation: NQMAKGTtEEMKYVL | function: enzymatic activity, inhibited | note: in vitro | PMID 18680479
- Y811 phosphorylation: GTTEEMKyVLGQLVG | function: protein stabilization; enzymatic activity, induced | PMID 18680479
- S821 phosphorylation: GQLVGLNsPNSILKA | function: intracellular localization | note: regulates kinetochore localization of TTK; kinetochore localization | PMID 18787396; 18923149; 27631493
- K827 ubiquitylation: NSPNSILkAAKTLYE | function: protein degradation | process: cell cycle regulation | PMID 34586601
- K848 ubiquitylation: SHNSSSSkTFEKKRG | function: protein degradation | process: cell cycle regulation | PMID 34586601
